SPIB
Organism: Homo sapiens
Identifier: Q01892
Protein name: Transcription factor Spi-B

Regulation collected from pathway and interaction resources:
CSNK2A1 (Casein kinase II subunit alpha) inhibits SPIB [HPRD, HPRD-phos, PhosphoPoint, PhosphoSite, SIGNOR, SPIKE, iPTMnet, phosphoELM; PMID 10618498, 8632909]
CSNK2A2 (Casein kinase II subunit alpha') inhibits SPIB [HPRD, HPRD-phos, NetworKIN, PhosphoPoint, PhosphoSite, SIGNOR, iPTMnet, phosphoELM; PMID 10618498, 17570479]
MAP2K1 (Dual specificity mitogen-activated protein kinase kinase 1) acts on SPIB [PhosphoSite; PMID 8632909]
MAPK3 (Mitogen-activated protein kinase 3) acts on SPIB [HPRD, PhosphoNetworks, PhosphoPoint, PhosphoSite, SIGNOR, SPIKE, iPTMnet, phosphoELM; PMID 8632909]
MAPK8 (Mitogen-activated protein kinase 8) acts on SPIB [HPRD, PhosphoPoint, SPIKE; PMID 8632909]
POU2AF1 (POU domain class 2-associating factor 1) induces transcription of SPIB [TRRUST, DoRothEA confidence D; PMID 24801987]
POU2F2 (POU domain, class 2, transcription factor 2) induces transcription of SPIB [ENCODE-distal, TRRUST, DoRothEA confidence D; PMID 24801987]
Phosphorylation at Ser37 by CSNK2A2 [HPRD, KEA, SIGNOR, phosphoELM; PMID 10618498]; CSNK2A1 [HPRD, KEA, SIGNOR, phosphoELM; PMID 10618498]
Phosphorylation at Thr56 by MAPK3 [HPRD, KEA, PhosphoNetworks, SIGNOR, phosphoELM; PMID 8632909]; MAP2K1 [KEA; PMID 8632909]
Phosphorylation at Ser129 by CSNK2A2 [HPRD, KEA, SIGNOR, phosphoELM; PMID 10618498]; CSNK2A1 [HPRD, KEA, SIGNOR, phosphoELM; PMID 10618498]
Phosphorylation at Ser144 by CSNK2A2 [HPRD, KEA, SIGNOR, phosphoELM; PMID 10618498, 17570479]; CSNK2A1 [HPRD, KEA, SIGNOR, phosphoELM; PMID 10618498]
Phosphorylation at Ser146 by CSNK2A2 [HPRD, KEA, SIGNOR, phosphoELM; PMID 10618498]; CSNK2A1 [HPRD, KEA, SIGNOR, phosphoELM; PMID 10618498]
Binding partners, no direction known: CREBBP [HPRD, SPIKE; PMID 11864910]; IRF4 [HPRD, SPIKE; PMID 10196196, 16189514]; JUN [HPRD, SPIKE; PMID 10196196]; RB1 [HPRD, SPIKE; PMID 10196196, 16189514]; SPI1 [HPRD, SPIKE; PMID 10196196]; TBP [HPRD, SPIKE; PMID 10196196, 16713569]

Intercellular roles and location: intracellular